# (R)-3-hydroxybutanoyl-CoA:NADP+ oxidoreductase
KEGG reaction R01977

## Equation
(R)-3-Hydroxybutanoyl-CoA + NADP+ <=> Acetoacetyl-CoA + NADPH + H+

## Compounds
  NADPH (C00005, C21H30N7O17P3)
  NADP+ (C00006, C21H29N7O17P3)
  H+ (C00080, H)
  Acetoacetyl-CoA (C00332, C25H40N7O18P3S)
  (R)-3-Hydroxybutanoyl-CoA (C03561, C25H42N7O18P3S)

## Substrate-product pairs
  NADPH / NADP+ (RC00001)
  Acetoacetyl-CoA / (R)-3-Hydroxybutanoyl-CoA (RC00117)

## Pathways
  Glyoxylate and dicarboxylate metabolism (map00630)
  Butanoate metabolism (map00650)
  Metabolic pathways (map01100)
  Microbial metabolism in diverse environments (map01120)
  Carbon metabolism (map01200)

## Modules
  Ethylmalonyl pathway (M00373)

## Enzymes
  acetoacetyl-CoA reductase (EC 1.1.1.36)

## Orthologs
  acetoacetyl-CoA reductase (phbB, K00023)

## Cross-references
  RHEA: 45799
